Reaction: H2O + N-Formyl-Nle-Ser-NH2 <-> Formate + Nle-Ser-NH2 (SABIO-RK)
MetaNetX Reaction: MNXR131984

Arabidopsis thaliana: peptide deformylase (EC 3.5.1.88), PDF1B (Q9FUZ2). Source: Distinctive features of the two classes of eukaryotic peptide deformylases (PMID 11733990).
  - N-Formyl-Nle-Ser-NH2 + H2O => Nle-Ser-NH2 + Formate; cofactor Ni2+; rate law Michaelis-Menten; recombinant; pH 7.5, 37 °C; kcat 51 ± 10 s^-1, Km(N-Formyl-Nle-Ser-NH2) 0.001 ± 0.0002 M
Arabidopsis thaliana: peptide deformylase (EC 3.5.1.88), PDF1A (Q9FV53). Source: Distinctive features of the two classes of eukaryotic peptide deformylases (PMID 11733990).
  - H2O + N-Formyl-Nle-Ser-NH2 => Nle-Ser-NH2 + Formate; cofactor Zn2+; rate law Michaelis-Menten; recombinant; pH 7.5, 37 °C; kcat 10 ± 1 s^-1, Km(N-Formyl-Nle-Ser-NH2) 0.00042 ± 0.0001 M